MNXR115447: Xaa-Xaa-Pro tripeptidyl-peptidase

Reaction: N-terminal L-alpha-amino-acid residue + a tripeptide with C-terminal L-proline = a peptide with proline in the third position + H2O
Mass and charge balanced.
EC numbers: 3.4.14.12 (Xaa-Xaa-Pro tripeptidyl-peptidase)

The same reaction in each source database:
- MetaCyc 3.4.14.12-RXN: H2O + a peptide with proline in the third position => a tripeptide with C-terminal L-proline + a peptide
